A tailoring enzyme of natural product biosynthesis.

Organism: Streptomyces arenae
Cluster: pentalenolactone (MIBiG BGC0000653)
Cofactors: Heme, Fe

Reaction 1: oxidation. Carboxylation of intermediate in pentalenolactone biosynthetic pathway
  CC1=CC2CC(C)(C)C[C@@]23[C@H](C)CC[C@@H]13 => C[C@@H]1CC[C@H]2C(C(=O)O)=CC3CC(C)(C)C[C@]312 (Conversion of pentalenene to carboxylated intermediate.) [intermediate]
  reaction SMARTS: [#6:1]-[#6:2]1-[#6@:15]2-[#6@:10]3(-[#6@@:11](-[#6:13]-[#6:14]/2)\[#6:12])-[#6:4](-[#6:5]-[#6:6](-[#6:9]\3)(-[#6:8])-[#6:7])-[#6:3]=1>>[#6:12]\[#6@:11]1-[#6@@:10]23-[#6@:15](-[#6:2](=[#6:3]-[#6:4]-2-[#6:5]-[#6:6](-[#6:9]\3)(-[#6:7])-[#6:8])-[#6:1](-[#8])=[#8])/[#6:14]-[#6:13]-1
  evidence: Inference from genomic data and chemical structure; doi:10.1021/ja111279h, doi:10.1128/jb.02079-12

References: doi:10.1021/ja111279h, doi:10.1128/jb.02079-12

The enzyme is PntI, Cytochrome P450 (MITE MITE0000060; uniprot E3VWJ1, genpept ADO85579.1).